Published model T_Maritima: Exchange and demand reactions
Organism: Thermotoga maritima MSB8
78 reactions.

Boundary reactions, extracellular, leaves the system: Acetate; L-Alanine; amylose (n=300 repeat units, alpha-1,4-glc); L-Arabinose; cellulose (n=4 repeating units); celluose (n=500 repeating units, beta-1,4 glc); cellulose (n=6 repeating units); cellobiose; Cytosine; D-Fructose; D-Galactose; galactomannan(n=4 repeat units mannose, alpha-1,4 man); galactomannan(n=6 repeat units mannose, alpha-1,4 man); galactomannan (n=600 repeat units mannose, alpha-1,4 man); glucomannan (n=4 repeat units, glc beta-1,4 man); glucomannan (n=6 repeat units, glc beta-1,4 man); glucomannan (n=600 repeat units, glc beta-1,4 man); beta-1,3/1,4-glucan (Barley, n=1500, Glc beta1->3,4 Glc); beta-1,3/1,4-glucan (Barley, n=4, Glc beta1->3,4 Glc); beta-1,3/1,4-glucan (Barley, n=6, Glc beta1->3,4 Glc); Glycerol; Glycerol 3-phosphate; glycogen (n=1500 repeat units) (glc alpha 1,4/6 glc); H2; Hydrogen sulfide; Bicarbonate; L-Isoleucine; myo-Inositol; L-Lactate; Lactose; L-Leucine; laminarin (n=30 repeat units, beta -1,3 glc); Laminaribiose; Maltose; Maltotriose; Maltotetraose; D-Mannose; Mannobiose (beta-1,4); mannotriose (beta-1,4); mannotetraose; Melibiose; Putrescine; pullulan (n=1200 repeat units, alpha-1,4 and alph-1,6 bounds); Raffinose; D-Ribose; L-Rhamnose; Spermidine; starch n=1200 repeat units (300 repeat units amylose, 900 repeat units amylopectin, corresponds to potatoe starch); Sucrose; L-Threonine; Trehalose; Uracil; L-Valine; Xanthine; Xanthosine; D-Xylose; xylotriose; Xylan (12 backbone units, 3 glcur side chain); Xylan (4 backbone units, 1 glcur side chain); Xylan (8 backbone units, 2 glcur side chain); Xylobiose.

Boundary reactions, extracellular, both ways: CO2; Fe3+; D-Glucose; H+; H2O; magnesium; Sodium; Ammonium; Phosphate; Sulfur; Zinc.

Boundary reactions, extracellular, enters the system: Fe2+.

Boundary reactions, cytoplasm, both ways: 4-Hydroxy-benzyl alcohol; 5-Methylthioadenosine; apoprotein; Glycolaldehyde; Adenosine 3',5'-bisphosphate.